MNXR111822: R08267

Reaction: H(+) + tamoxifen + O2 + NADPH = NADP(+) + afimoxifene + H2O
Mass and charge balanced.
EC numbers: 1.14.14.-; 1.14.14.1 (unspecific monooxygenase)

The same reaction in each source database:
- KEGG R08267: Tamoxifen + NADPH + Oxygen + H+ <=> Hydroxytamoxifen + NADP+ + H2O
- ModelSEED rxn11795 (R08267): NADPH + O2 + H+ + Tamoxifen = H2O + NADP + Hydroxytamoxifen
